2 reactions in ModelSEED biochemistry, ordered through shared intermediates.

1. unnamed reaction (rxn47394): 3 O2 + Long-Chain-Acyl-ACPs + 2 Reduced-flavodoxins <=> 3 H2O + H+ + Pimelyl-[acyl-carrier protein] + 2 Oxidized-flavodoxins + n-Alkanals. EC 1.14.14.46
2. RXN-11484.c (rxn21864): L-Alanine + H+ + Pimelyl-[acyl-carrier protein] <=> CO2 + 8-Amino-7-oxononanoate + ACP. EC 2.3.1.47

These steps belong to the MetaCyc pathway 8-amino-7-oxononanoate biosynthesis II.
Classes: 8-Amino-7-oxononanoate Biosynthesis; Biotin Biosynthesis; Vitamin Biosynthesis; Cofactor, Prosthetic Group, Electron Carrier, and Vitamin Biosynthesis